# 11-cis-retinol:NAD+ oxidoreductase
KEGG reaction R03048

Equation
11-cis-Retinol + NAD+ <=> 11-cis-Retinal + NADH + H+

Compounds
- NAD+ (C00003, C21H28N7O14P2)
- NADH (C00004, C21H29N7O14P2)
- H+ (C00080, H)
- 11-cis-Retinol (C00899, C20H30O)
- 11-cis-Retinal (C02110, C20H28O)

Substrate-product pairs
- NAD+ / NADH (RC00001)
- 11-cis-Retinol / 11-cis-Retinal (RC00649)

Pathways
- Retinol metabolism (map00830)

Enzymes
- 11-cis-retinol dehydrogenase (EC 1.1.1.315)
- (EC 1.1.1.-)

Orthologs
- 11-cis-retinol dehydrogenase / 3alpha-hydroxysteroid dehydrogenase (RDH5, K00061): human RDH5
- retinol dehydrogenase 10 (RDH10, K11151): human RDH10

Cross-references
- RHEA: 42063

References
- Farjo KM et al. The 11-cis-retinol dehydrogenase activity of RDH10 and its interaction with visual cycle proteins. Invest Ophthalmol Vis Sci 50:5089-97 (2009) PMID:19458327
